# Multisubunit ACTR coactivator complex

Organism: Homo sapiens
Source: CORUM
Cell line: different human tissues and cancer cell lines
Purification: affinity chromatography technology; two hybrid; pull down
Reference: PMID 9267036

Cofactor ACTR binds directly nuclear receptors and stimulates their transcriptional activities in a hormone-dependent fashion.

Subunits (4):
- CREBBP (CREB binding lysine acetyltransferase): CREB-binding protein
- EP300 (EP300 lysine acetyltransferase): Histone acetyltransferase p300
- KAT2B (lysine acetyltransferase 2B): Histone acetyltransferase KAT2B
- NCOA3 (nuclear receptor coactivator 3): Nuclear receptor coactivator 3

Functions: histone acetyltransferase activity; nuclear receptor coactivator activity
